3-Polyrenyl-benzene-1-2-diols (cpd22055) in ModelSEED biochemistry

formula C11H13O2R, charge 0; SMILES *C/C(C)=C/Cc1cccc(O)c1O

Synonyms: a 3-(all-trans-polyprenyl)benzene-1,2-diol

MetaCyc 3-Polyrenyl-benzene-1-2-diols

Formed in:
- NADPH + O2 + H+ + 2-Polyprenyl-Phenol <=> H2O + NADP + 3-Polyrenyl-benzene-1-2-diols (rxn40891, EC 1.14.13.240)
Consumed in:
- S-Adenosyl-L-methionine + 3-Polyrenyl-benzene-1-2-diols <=> S-Adenosyl-homocysteine + H+ + 2-Methoxy-6-polyprenyl-phenols (rxn22480, EC 2.1.1.222)